MNXR154606: Oxidation of AM1c to AM1Ac in hepatocytes (alternative mechanism)

Reaction: O2 (MNXM735438) + cyclosporin A metabolite M18 (MNXM744611) = AM1Ac (cyclosporine) (MNXM744606) + H2O (WATER)
Mass and charge balanced.
Compounds:
- O2 (MNXM735438; chebi:15379), O2, charge 0, SMILES O=O
- cyclosporin A metabolite M18 (MNXM744611; chebi:140175), C62H111N11O13, charge 0, SMILES CC[C@@H]1NC(=O)[C@H]([C@@H]2OC(CCO)C[C@H]2C)N(C)C(=O)[C@H](C(C)C)N(C)C(=O)[C@H](CC(C)C)N(C)C(=O)[C@H](CC(C)C)N(C)C(=O)[C@@H](C)NC(=O)[C@H](C)NC(=O)[C@H](CC(C)C)N(C)C(=O)[C@H](C(C)C)NC(=O)[C@H](CC(C)C)N(C)C(=O)CN(C)C1=O
- AM1Ac (cyclosporine) (MNXM744606; biggM:am1accs), C62H109N11O14, charge 0, SMILES CCC1NC(=O)C(C2OC(CC(=O)O)CC2C)N(C)C(=O)C(C(C)C)N(C)C(=O)C(CC(C)C)N(C)C(=O)C(CC(C)C)N(C)C(=O)C(C)NC(=O)C(C)NC(=O)C(CC(C)C)N(C)C(=O)C(C(C)C)NC(=O)C(CC(C)C)N(C)C(=O)CN(C)C1=O
- H2O (WATER; mnx:WATER), H2O, charge 0, SMILES [H]O[H]

The same reaction in each source database:
- BiGG AM1ACCShr (Oxidation of AM1c to AM1Ac in hepatocytes (alternative mechanism)): H2O H2O + H+ + AM1Ac (cyclosporine) = O2 O2 + AM1c (cyclosporine)
- VMH AM1ACCShr: O2 + AM1c (cyclosporine) => Water + h + AM1Ac (cyclosporine)
